SHROOM2 (shroom family member 2)
Signalling relations curated in SPIKE. Organism: Homo sapiens.

- Interacts with: NCK1 [PMID 17474147]; SLK [PMID 17474147]; GRB2 [PMID 17474147]; SRC [PMID 17474147]; FYN [PMID 17474147]; NCOA1 [PMID 17474147]